Pathway figure: Release patterns and potential prebiotic characteristics of soluble and insoluble dietary fiber-bound polyphenols from pinot noir grape pomace in vitro digestion and fermentation☆
Paper: The release patterns and potential prebiotic characteristics of soluble and insoluble dietary fiber-bound polyphenols from pinot noir grape pomace in vitro digestion and fermentation☆. Yuanyuan Li, et al. Food Chem X. 2025 Jul;29(NA). PMC12242010, F2

Caption: Potential metabolic pathways of monophenols released from dietary fiber combined with polyphenols
